Pathway figure: Melatonin Treatment Improves Renal Fibrosis via miR-4516/SIAH3/PINK1 Axis
Paper: Melatonin Treatment Improves Renal Fibrosis via miR-4516/SIAH3/PINK1 Axis. Yeo Min Yoon, et al. Cells. 2021 Jul;10(7):1682. PMC8307213, F6
Text mining of the figure suggests these Homo sapiens genes: OPA1, MFN1, PINK1, SIAH3

Caption: The schematic representation of miR-4516/SIAH3/PINK1 mitophagy pathway in CKD. Schematic representation of the proposed mechanisms by which melatonin-induced miR-4516 inhibits the progression of renal cortical fibrosis via PINK1/Parkin-mediated mitophagy signaling axis. Melatonin-induced miR-4516 suppresses the expression of SIAH3, which is overexpressed in CKD renal cortex, promotes PINK1/Parkin-mediated mitophagy, which reduces dysfunctional mitochondria, and improves kidney function.
